BioModels BIOMD0000000458: Smallbone2013 - Serine biosynthesis

Organism: Escherichia coli
Publication: PMID 23417802
Annotated as: GO:0006564

Smallbone2013 - Serine biosynthesis
Kinetic modelling of metabolic pathways in application to Serine biosynthesis.
This model is described in the article:
Kinetic Modeling of Metabolic Pathways: Application to Serine Biosynthesis
Kieran Smallbone, Natalie J. Stanford
Methods in Molecular Biology. 2013; 985:113-121
Abstract:
In this chapter, we describe the steps needed to create a kinetic model of a metabolic pathway using kinetic data from both experimental measurements and literature review. Our methodology is presented by using the example of serine biosynthesis in E. coli.
As there are no plots to be reproduced as curation figure, table 6 and 7 that corresponds to steady state concentration of metabolite and steady state fluxes of reactions has been reproduced.

Compartments: cell (size 1) GO:0005622

Species
- 3-phosphoglycerate: symbol p3g; initial 2.36; fixed; CHEBI:58272
- phosphohydroxypyruvate: symbol php; initial 0.6; CHEBI:18110
- phosphoserine: symbol pser; initial 0.09; CHEBI:57524
- serine: symbol ser; initial 4.9; fixed; CHEBI:17115
- serA: initial 1.15; fixed; UniProt P0A9T0 serA
- serC: initial 0.1; fixed; UniProt P23721 serC
- serB: initial 0.25; fixed; UniProt P0AGB0 serB

Reactions
1. phosphoglycerate dehydrogenase (biochemical reaction): 3-phosphoglycerate <=> phosphohydroxypyruvate
   modifiers: serA (raises the rate), serine (lowers the rate), 3-phosphoglycerate, phosphohydroxypyruvate
   rate = cell * serA * kcatA * p3g / KAp3g / (1 + p3g / KAp3g + php / KAphp) / (1 + ser / KiAser)
   with kcatA = 0.55 per s, KAp3g = 1.2 mM, KAphp = 0.0032 mM, KiAser = 0.0038 mM
   EC 1.1.1.95
2. phosphoserine aminotransferase (biochemical reaction): phosphohydroxypyruvate <=> phosphoserine
   modifiers: serC (raises the rate), phosphohydroxypyruvate, phosphoserine
   rate = cell * serC * kcatC * php / KCphp / (1 + php / KCphp + pser / KCpser)
   with kcatC = 1.75 per s, KCphp = 0.0015 mM, KCpser = 0.0017 mM
   EC 2.6.1.52
3. phosphoserine phosphatase (biochemical reaction): phosphoserine <=> serine
   modifiers: serB (raises the rate), phosphoserine, serine
   rate = cell * serB * kcatB * pser / KBpser / (1 + pser / KBpser + ser / KBser)
   with kcatB = 1.43 per s, KBpser = 0.0015 mM, KBser = 0.15 mM
   EC 3.1.3.3